Freund's Adjuvant
Homo sapiens, Comparative Toxicogenomics Database, MeSH D005620

Freund's Adjuvant results in decreased susceptibility to protein:
- IL2 (PMID 12421473)

Interactions in context:
- Freund's Adjuvant inhibits the reaction [Naloxone results in decreased susceptibility to IL2 protein] (PMID 12421473)
